ergosterol biosynthetic process (GO:0006696), intracellular sterol transport (GO:0032366)
GO-CAM causal activity model. Organism: Schizosaccharomyces pombe.
note that squalene synthase is a 2-step reaction with intermediate presqualene

Steps, upstream to downstream:
1. squalene synthase [NAD(P)H] activity, enabled by erg9 [GO_REF:0000033]
   2-trans,6-trans-farnesyl diphosphate(3-) (located in cytosol) => squalene (located in endoplasmic reticulum membrane)
   occurs in: cytoplasmic side of endoplasmic reticulum membrane [PMID 17016471]
   part of: ergosterol biosynthetic process [GO_REF:0000033]
   provides input for step 2 (erg1 squalene monooxygenase activity) [GO_REF:0000033]
2. squalene monooxygenase activity, enabled by erg1 [GO_REF:0000033]
   input: squalene (located in endoplasmic reticulum membrane) [GO_REF:0000033]
   occurs in: endoplasmic reticulum membrane [GO_REF:0000024]
   part of: ergosterol biosynthetic process [GO_REF:0000033]
   provides input for step 3 (erg7 lanosterol synthase activity) [GO_REF:0000033]
3. lanosterol synthase activity, enabled by erg7 [GO_REF:0000033]
   occurs in: endoplasmic reticulum [GO_REF:0000024]
   output: lanosterol (located in endoplasmic reticulum membrane) [GO_REF:0000024]
   part of: ergosterol biosynthetic process [GO_REF:0000033]
   provides input for step 10 (erg11 sterol 14-demethylase activity) [GO_REF:0000033]
4. protein-macromolecule adaptor activity, enabled by erg28 [GO_REF:0000033]
   occurs in: endoplasmic reticulum membrane [PMID 11160377]
   part of: ergosterol biosynthetic process [PMID 11160377]
   provides input for step 13 (erg26 3-beta-hydroxysteroid dehydrogenase [NAD(P)+]/C4-decarboxylase activity) [GO_REF:0000033]; step 14 (erg27 3-beta-hydroxysteroid 3-dehydrogenase (NADP+) activity) [GO_REF:0000033]; step 12 (erg25 C-4 methylsterol oxidase activity) [GO_REF:0000033]
5. cytochrome-b5 reductase activity, acting on NAD(P)H, enabled by cbr1 [GO_REF:0000024]
   occurs in: mitochondrial outer membrane [GO_REF:0000024]
   part of: ergosterol biosynthetic process [GO_REF:0000024]
   provides input for step 7 (oca8 electron transfer activity) [GO_REF:0000024]; step 6 (cyb502 electron transfer activity) [GO_REF:0000024]
6. electron transfer activity, enabled by cyb502 [GO_REF:0000024]
   occurs in: endoplasmic reticulum membrane [GO_REF:0000033]
   part of: ergosterol biosynthetic process [GO_REF:0000024]
   provides input for step 18 (erg31 C-5 sterol desaturase activity) [GO_REF:0000024]; step 17 (erg32 C-5 sterol desaturase activity) [GO_REF:0000024]
7. electron transfer activity, enabled by oca8 [GO_REF:0000024]
   occurs in: endoplasmic reticulum membrane [GO_REF:0000033]
   part of: ergosterol biosynthetic process [GO_REF:0000024]
   provides input for step 18 (erg31 C-5 sterol desaturase activity) [GO_REF:0000024]; step 17 (erg32 C-5 sterol desaturase activity) [GO_REF:0000024]
8. NADPH-hemoprotein reductase activity, enabled by ccr1 [PMID 23737303]
   occurs in: endoplasmic reticulum membrane [GO_REF:0000024]
   part of: ergosterol biosynthetic process [GO_REF:0000024]
   directly positively regulates (+) step 10 (erg11 sterol 14-demethylase activity) [PMID 23737303]
9. enzyme activator activity, enabled by dap1 [PMID 17276356]
   occurs in: endoplasmic reticulum membrane [GO_REF:0000036]
   part of: ergosterol biosynthetic process [PMID 17276356]
   directly positively regulates (+) step 10 (erg11 sterol 14-demethylase activity) [PMID 17276356]
10. sterol 14-demethylase activity, enabled by erg11 [GO_REF:0000024]
   lanosterol (located in endoplasmic reticulum membrane) => 4,4-dimethyl-5alpha-cholesta-8,14,24-trien-3beta-ol (located in endoplasmic reticulum membrane) [GO_REF:0000024]
   occurs in: endoplasmic reticulum membrane [GO_REF:0000024]
   part of: ergosterol biosynthetic process [GO_REF:0000033]
   provides input for step 11 (erg24 Delta14-sterol reductase activity) [GO_REF:0000024]
11. Delta14-sterol reductase activity, enabled by erg24 [GO_REF:0000033]
   4,4-dimethyl-5alpha-cholesta-8,14,24-trien-3beta-ol (located in endoplasmic reticulum membrane) => 14-demethyllanosterol (located in endoplasmic reticulum membrane) [GO_REF:0000033, PMID  31222401]
   occurs in: endoplasmic reticulum membrane [GO_REF:0000033]
   part of: ergosterol biosynthetic process [GO_REF:0000033]
12. C-4 methylsterol oxidase activity, enabled by erg25 [GO_REF:0000033]
   input: 14-demethyllanosterol (located in endoplasmic reticulum membrane) [PMID  31222401]
   occurs in: endoplasmic reticulum membrane [GO_REF:0000033]
   part of: ergosterol biosynthetic process [GO_REF:0000033]
   provides input for step 13 (erg26 3-beta-hydroxysteroid dehydrogenase [NAD(P)+]/C4-decarboxylase activity) [GO_REF:0000033]
13. 3-beta-hydroxysteroid dehydrogenase [NAD(P)+]/C4-decarboxylase activity, enabled by erg26 [GO_REF:0000033]
   occurs in: endoplasmic reticulum [GO_REF:0000033, PMID 16823372]
   part of: ergosterol biosynthetic process [GO_REF:0000033]
   provides input for step 14 (erg27 3-beta-hydroxysteroid 3-dehydrogenase (NADP+) activity) [GO_REF:0000033]
14. 3-beta-hydroxysteroid 3-dehydrogenase (NADP+) activity, enabled by erg27 [GO_REF:0000033]
   occurs in: endoplasmic reticulum membrane [GO_REF:0000033]
   part of: ergosterol biosynthetic process [GO_REF:0000033]
   provides input for step 15 (erg6 sterol 24-C-methyltransferase activity) [GO_REF:0000033]
15. sterol 24-C-methyltransferase activity, enabled by erg6 [GO_REF:0000033]
   occurs in: endoplasmic reticulum [GO_REF:0000033]
   part of: ergosterol biosynthetic process [GO_REF:0000033, PMID 18310029, PMID 23145048]
   provides input for step 16 (erg2 C-8 sterol isomerase activity) [GO_REF:0000033]
16. C-8 sterol isomerase activity, enabled by erg2 [GO_REF:0000024]
   occurs in: endoplasmic reticulum [GO_REF:0000033, PMID 16823372]
   part of: ergosterol biosynthetic process [GO_REF:0000033, PMID 18310029]
   provides input for step 18 (erg31 C-5 sterol desaturase activity) [GO_REF:0000024]; step 17 (erg32 C-5 sterol desaturase activity) [GO_REF:0000024]
17. C-5 sterol desaturase activity, enabled by erg32 [GO_REF:0000033]
   occurs in: endoplasmic reticulum membrane [GO_REF:0000036]
   part of: ergosterol biosynthetic process [PMID 18310029, PMID 23145048]
   provides input for step 20 (erg5 C-22 sterol desaturase (NADPH) activity) [GO_REF:0000033]
18. C-5 sterol desaturase activity, enabled by erg31 [GO_REF:0000033]
   occurs in: endoplasmic reticulum membrane [GO_REF:0000024]
   part of: ergosterol biosynthetic process [PMID 18310029, PMID 23145048]
   provides input for step 20 (erg5 C-22 sterol desaturase (NADPH) activity) [GO_REF:0000033]
19. enzyme activator activity, enabled by dap1 [PMID 17276356]
   occurs in: endoplasmic reticulum membrane [GO_REF:0000036]
   part of: ergosterol biosynthetic process [PMID 17276356]
   directly positively regulates (+) step 20 (erg5 C-22 sterol desaturase (NADPH) activity) [PMID 17276356]
20. C-22 sterol desaturase (NADPH) activity, enabled by erg5 [GO_REF:0000024]
   occurs in: endoplasmic reticulum [GO_REF:0000024]
   part of: ergosterol biosynthetic process [PMID 18310029, PMID 23145048]
   provides input for step 21 (erg4 Delta24(24-1) sterol reductase activity)
21. Delta24(24-1) sterol reductase activity, enabled by erg4 [GO_REF:0000033, PMID 18310029]
   occurs in: endoplasmic reticulum membrane [GO_REF:0000033]
   output: ergosterol (located in endoplasmic reticulum membrane) [PMID  31222401]
   part of: ergosterol biosynthetic process [GO_REF:0000033, PMID 18310029, PMID 23145048]
22. sterol transfer activity, enabled by ltc1 [GO_REF:0000033, PMID 32320462]
   ergosterol (located in plasma membrane) => ergosterol (located in endoplasmic reticulum membrane) [GO_REF:0000033, PMID 32320462]
   occurs in: endoplasmic reticulum-plasma membrane contact site [GO_REF:0000033, PMID 32320462]
   part of: intermembrane sterol transfer (part of sterol homeostasis) [PMID 32320462]
23. sterol transfer activity, enabled by ltc1 [GO_REF:0000033, PMID 32320462]
   ergosterol (located in endoplasmic reticulum membrane) => ergosterol (located in mitochondrial outer membrane) [GO_REF:0000033]
   occurs in: mitochondria-associated endoplasmic reticulum membrane contact site
   part of: intermembrane sterol transfer (part of sterol homeostasis) [PMID 32320462]
24. ergosterol O-acyltransferase activity, enabled by are2 [GO_REF:0000033]
   ergosterol (located in endoplasmic reticulum membrane) => ergosteryl ester [GO_REF:0000033]
   occurs in: endoplasmic reticulum membrane [GO_REF:0000033]
   part of: ergosterol metabolic process [GO_REF:0000033]
   provides input for step 26 (say1 steryl deacetylase activity) [GO_REF:0000033]
25. ergosterol O-acyltransferase activity, enabled by are1 [GO_REF:0000033]
   ergosterol (located in endoplasmic reticulum membrane) => ergosteryl ester [GO_REF:0000033]
   occurs in: endoplasmic reticulum membrane [GO_REF:0000033]
   part of: ergosterol metabolic process [GO_REF:0000033]
   provides input for step 26 (say1 steryl deacetylase activity) [GO_REF:0000033]
26. steryl deacetylase activity, enabled by say1 [GO_REF:0000024]
   occurs in: lumenal side of endoplasmic reticulum membrane [GO_REF:0000051]
   part of: ergosterol metabolic process [GO_REF:0000024]

Gene products: are1, are2, cbr1, ccr1, cyb502, dap1, erg1, erg11, erg2, erg24, erg25, erg26, erg27, erg28, erg31, erg32, erg4, erg5, erg6, erg7, erg9, ltc1, oca8, say1